Pathway: XMP biosynthesis via salvage pathway
Organism: Oceanobacillus iheyensis (strain DSM 14371 / CIP 107618 / JCM 11309 / KCTC 3954 / HTE831)

Class: Purine metabolism

Sub-pathway: XMP from xanthine
Step 1 of 1: Xanthine phosphoribosyltransferase, gene xpt (OB1061), UniProt Q8CUP6, EC 2.4.2.22
  XMP + diphosphate = xanthine + 5-phospho-alpha-D-ribose 1-diphosphate [RHEA:10800]
  Location: Cytoplasm
  Function: Converts the preformed base xanthine, a product of nucleic acid breakdown, to xanthosine 5'-monophosphate (XMP), so it can be reused for RNA or DNA synthesis.
  Evidence for the pathway: by sequence model
